# HTR2A (5-hydroxytryptamine receptor 2A)

Organism: Homo sapiens
Source: PhosphoSitePlus regulatory sites

Modified sites with a known effect (1):
- S280 phosphorylation: GTRAKLAsFSFLPQS | domain 7tm_1 | function: receptor desensitization, induced | PMID 24637012

Protein type: GPCR, family 1; Membrane protein, integral; Membrane protein, multi-pass; Receptor, GPCR
UniProt: P28223
